Picibanil
Mus musculus, Comparative Toxicogenomics Database, MeSH D010844

Interactions in context:
- TLR4 protein affects the susceptibility to Picibanil analog (PMID 15289356)
